# Piperideine
KEGG compound C06181
Also called: 1-Piperideine

[Properties]
- Formula: C5H9N
- Exact mass: 83.0735
- Mol weight: 83.13

[Reactions]
- Cadaverine <=> Piperideine (R03666)
- Anabasine + CO2 <=> Piperideine + Nicotinate (R05128)
- Piperideine + Acetoacetyl-CoA + H2O <=> Pelletierine + CoA + CO2 (R05129)
- Piperideine + Pelletierine <=> L-(+)-Anaferine (R05130)
- 5-Aminopentanal <=> Piperideine (R06741)
- Piperideine + trans-Cinnamate <=> (-)-Sedamine (R08422)
- Piperideine + trans-Cinnamate + Benzoyl-CoA <=> Lobelanine + CoA (R08423)
- Piperideine <=> Piperidine (R09052)

[Pathways]
- Tropane, piperidine and pyridine alkaloid biosynthesis (map00960)
- Biosynthesis of plant secondary metabolites (map01060)
- Biosynthesis of alkaloids derived from ornithine, lysine and nicotinic acid (map01064)
- Metabolic pathways (map01100)
- Biosynthesis of secondary metabolites (map01110)

[Classification]
- Phytochemical compounds > Alkaloids > Alkaloids derived from lysine > Piperidine alkaloids

[Cross-references]
- PubChem: 8432
- ChEBI: 47858
- J-GLOBAL: J102.014E
